PCP4L1 (Homo sapiens): relations recorded in Comparative Toxicogenomics Database
Pathway Commons computed the links between genes from records about chemicals. Many just mean that two genes share a chemical or a treatment in the cited papers.

PCP4L1 has its expression controlled by NOG [PMID 27188386]; TGFB1 [PMID 30165855].
PCP4L1 is affected by 17beta-estradiol [PMID 30165855]; Delta(9)-tetrahydrocannabinol [PMID 29691375]; Lactic Acid [PMID 30851411]; N(alpha)-methyl-L-tryptophan [PMID 31054353]; aflatoxin M1 [PMID 30928695]; benzo[a]pyrene [PMID 27901495]; butanal [PMID 26079696]; dorsomorphin [PMID 27188386]; hydrogen peroxide [PMID 18951874]; lead(0) [PMID 28903495]; panobinostat [PMID 27188386]; polychlorobiphenyl [PMID 21334430]; sodium arsenite [PMID 29301061]; sunitinib [PMID 31533062]; theophylline [PMID 18951874]; trichostatin A [PMID 15901671, 24935251]; valproic acid [PMID 15901671, 21427059, 23179753, 24383497, 24935251, 25064622 and 6 more].